# Cp-1
Type: synthetic organic

Targets:
- OX1 receptor [HCRTR1] (antagonist; pKi 7.6; human; PMID 19542319)
- OX2 receptor [HCRTR2] (antagonist; pKi 9.1; human; 36-fold selective pro-OX2; PMID 19542319)